Relations of Homo sapiens LINC00446 in Comparative Toxicogenomics Database, through Pathway Commons

LINC00446 is affected by 4,4'-sulfonyldiphenol [PMID 31601247]; fulvestrant [PMID 31601247].